# RNPEP
Organism: Homo sapiens
Identifier: Q9H4A4
Protein name: Aminopeptidase B

Regulation collected from pathway and interaction resources:
1. Binding partners, no direction known: ZFYVE9 [HPRD, SPIKE; PMID 15231748]

Intercellular roles and location: ecm, intracellular, receptor, secreted, secreted enzyme, secreted peptidase